# signal peptide, CUB and EGF-like domain-containing protein 2
KEGG ortholog K24706
Symbol: SCUBE2

[Pathways]
Hedgehog signaling pathway (map04340)

[Genes in model organisms]
Homo sapiens (human): SCUBE2
Mus musculus (house mouse): Scube2
Rattus norvegicus (rat): Scube2
Danio rerio (zebrafish): scube2

[References]
Tsai MT et al. Isolation and characterization of a secreted, cell-surface glycoprotein SCUBE2 from humans. Biochem J 422:119-28 (2009) doi:10.1042/BJ20090341
